L-xylulose reductase
KEGG ortholog K25879
Symbol: LXRA
EC: 1.1.1.10

Reactions catalysed
  Xylitol + NADP+ <=> L-Xylulose + NADPH + H+ (R01904)

Pathways
  Pentose and glucuronate interconversions (map00040)
  Metabolic pathways (map01100)

Functional classification
  Enzymes > 1. Oxidoreductases > 1.1  Acting on the CH-OH group of donors > 1.1.1  With NAD+ or NADP+ as acceptor > 1.1.1.10  L-xylulose reductase

Cross-references
  COG: COG1028
  GO: 0050038

References
  Mojzita D et al. The 'true' L-xylulose reductase of filamentous fungi identified in Aspergillus niger. FEBS Lett 584:3540-4 (2010) doi:10.1016/j.febslet.2010.06.037
